Reaction: Fumigaclavine A (MNXM1100302) + dimethylallyl diphosphate (MNXM132) = [(6Ar,9R,10S,10aR)-7,9-dimethyl-5-(2-methylbut-3-en-2-yl)-6,6a,8,9,10,10a-hexahydro-4H-indolo[4,3-fg]quinolin-10-yl] acetate (MNXM1100304) + diphosphate (MNXM11)
Mass and charge balanced.
Compounds:
- Fumigaclavine A (MNXM1100302; keggC:C20436), C18H22N2O2, charge 0, SMILES CC(=O)O[C@@H]1[C@@H]2C3=CC=CC4=C3C(=CN4)C[C@H]2N(C)C[C@H]1C
- dimethylallyl diphosphate (MNXM132; chebi:57623), C5H9O7P2, charge -3, SMILES CC(C)=CCOP(=O)([O-])OP(=O)([O-])[O-]
- [(6Ar,9R,10S,10aR)-7,9-dimethyl-5-(2-methylbut-3-en-2-yl)-6,6a,8,9,10,10a-hexahydro-4H-indolo[4,3-fg]quinolin-10-yl] acetate (MNXM1100304; chebi:181937), C23H30N2O2, charge 0, SMILES C=CC(C)(C)C1=C2C[C@@H]3[C@@H](C4=C2C(=CC=C4)N1)[C@@H](OC(C)=O)[C@H](C)CN3C
- diphosphate (MNXM11; chebi:33019), HO7P2, charge -3, SMILES [H]OP(=O)([O-])OP(=O)([O-])[O-]

The same reaction in each source database:
- KEGG: Fumigaclavine A + Dimethylallyl diphosphate <=> Fumigaclavine C + Diphosphate
- ModelSEED: DMAPP + fumigaclavine A = PPi + H+ + fumigaclavine C
- ModelSEED: DMAPP + Fumigaclavine A = PPi + H+ + Fumigaclavine C

Names: dimethylallyl-diphosphate:fumigaclavine A dimethylallyltransferase; RXN-11367.c; fumigaclavine A dimethylallyltransferase
EC numbers: 2.5.1.100 (fumigaclavine A dimethylallyltransferase)
Source identifiers: KEGG R10201, ModelSEED rxn21731, ModelSEED rxn40078
MetaNetX MNXR150775
